Caption: Proposed model of HY-PDT-induced cell death. We propose a mechanism of tumor cell killing by HY-PDT. The HY, lipophilic molecule, accumulates specifically in the tumor cell membrane and enters into the cells via endocytosis, pinocytosis or passive diffusion. The HY binds to mitochondria and become activated following irradiation with visible light. These activated HY react with O2 to produce cytotoxic reactive oxygen species (ROS), responsible for direct tumor cell killing. The HY-PDT results in rapid initiation of an inflammatory response eventually recruiting mediators of inflammation and stimulating tumor cells to release secondary inflammatory mediators for instance, IL-6, TNF-α and IFN-γ in treated cells. The treatment could also promote the accumulation of DC, macrophages and neutrophils leading to tumor destruction. Overall, HY-PDT is considered vital for the activation of antitumor immunity. On the other hand, induction of ROS also inclines tumor cell death via the mitochondrial apoptotic pathway. First, release of Ca2+ from the endoplasmic reticulum, and mitochondria, which has a major role in apoptosis followed by loss of mitochondrial membrane integrity and release of cytochrome c. The Bid cleavage coincided with translocation of tBid from cytoplasm to mitochondria and remarkably activates initiator caspases (caspase-8 or caspase-9) leads to the activation of effector caspases (caspase-3, -6 and -7). The prolonged oxidative stress resulting digestion of nucleosomal DNA into oligonucleosomes and visualize as DNA laddering at the late stage of apoptosis. Under certain circumstances, PDT-treated tumor cells could also undergo necrosis
Paper: Hypericin-photodynamic therapy leads to interleukin-6 secretion by HepG2 cells and their apoptosis via recruitment of BH3 interacting-domain death agonist and caspases. M Barathan, et al. Cell Death Dis. 2013 Jun;4(6):e697. PMC3702308, F8
Pathway figure: Proposed model of HY-PDT-induced cell death
